Relations of Homo sapiens PCNAP3 in Comparative Toxicogenomics Database, through Pathway Commons

PCNAP3 is affected by benzo[a]pyrene diol epoxide I [PMID 26238291].